Pathway figure: KEGG pathway enrichment analysis of differentially expressed genes in FAP compared with normal tissues
Paper: A Support Vector Machine Model Predicting the Risk of Duodenal Cancer in Patients with Familial Adenomatous Polyposis at the Transcript Levels. Weiqing Liu, et al. Biomed Res Int. 2020;2020:5807295. PMC7315318, F4
Candidate Homo sapiens genes, from OCR of the figure and alias matching: PRKAA1, PRKAA2, PRKAB1, PRKAB2, PRKAG1, PRKAG2, PRKAG3, CD36, FAT1, ABCB6, CYP2B6, CISD2

Caption: KEGG pathway enrichment analysis of differentially expressed genes in FAP compared with normal tissues. The circle represents the signal pathways. The color in the circle represents the P value. The darker the color, the smaller the P value.
